Organism: Homo sapiens

Receptors in cell-cell communication lists:
1. AR (Androgen receptor): listed by MetaLinksDB; metabolite binding; score 351
2. ESR1 (Estrogen receptor): listed by MetaLinksDB; metabolite binding; score 866; metabolite activation
3. ESR2 (Estrogen receptor beta): listed by MetaLinksDB; metabolite binding; score 351
4. ESRRA (Steroid hormone receptor ERR1): listed by MetaLinksDB; metabolite binding; score 351
5. ESRRB (Steroid hormone receptor ERR2): listed by MetaLinksDB; metabolite binding; score 351
6. ESRRG (Estrogen-related receptor gamma): listed by MetaLinksDB; metabolite binding; score 351
7. NR0B1 (Nuclear receptor subfamily 0 group B member 1): listed by MetaLinksDB; metabolite binding; score 351
8. NR0B2 (Nuclear receptor subfamily 0 group B member 2): listed by MetaLinksDB; metabolite binding; score 351
9. NR1H2 (Oxysterols receptor LXR-beta): listed by MetaLinksDB; metabolite binding; score 351
10. NR1H3 (Oxysterols receptor LXR-alpha): listed by MetaLinksDB; metabolite binding; score 351
11. NR1H4 (Bile acid receptor): listed by MetaLinksDB; metabolite binding; score 351
12. NR1I2 (Nuclear receptor subfamily 1 group I member 2): listed by MetaLinksDB; metabolite binding; score 351
13. NR1I3 (Nuclear receptor subfamily 1 group I member 3): listed by MetaLinksDB; metabolite binding; score 351
14. NR2C1 (Nuclear receptor subfamily 2 group C member 1): listed by MetaLinksDB; metabolite binding; score 351
15. NR2C2 (Nuclear receptor subfamily 2 group C member 2): listed by MetaLinksDB; metabolite binding; score 351
16. NR2E1 (Nuclear receptor subfamily 2 group E member 1): listed by MetaLinksDB; metabolite binding; score 351
17. NR2F1 (COUP transcription factor 1): listed by MetaLinksDB; metabolite binding; score 351
18. NR2F2 (COUP transcription factor 2): listed by MetaLinksDB; metabolite binding; score 351
19. NR2F6 (Nuclear receptor subfamily 2 group F member 6): listed by MetaLinksDB; metabolite binding; score 351
20. NR3C1 (Glucocorticoid receptor): listed by MetaLinksDB; metabolite binding; score 351
21. NR3C2 (Mineralocorticoid receptor): listed by MetaLinksDB; metabolite binding; score 351
22. NR6A1 (Nuclear receptor subfamily 6 group A member 1): listed by MetaLinksDB; metabolite binding; score 351
23. PGR (Progesterone receptor): listed by MetaLinksDB; metabolite binding; score 912; metabolite activation
24. PPARD (Peroxisome proliferator-activated receptor delta): listed by MetaLinksDB; metabolite binding; score 351
25. PPARG (Peroxisome proliferator-activated receptor gamma): listed by MetaLinksDB; metabolite binding; score 351
26. RARA (Retinoic acid receptor alpha): listed by MetaLinksDB; metabolite binding; score 351
27. RARB (Retinoic acid receptor beta): listed by MetaLinksDB; metabolite binding; score 351
28. RARG (Retinoic acid receptor gamma): listed by MetaLinksDB; metabolite binding; score 351
29. RXRA (Retinoic acid receptor RXR-alpha): listed by MetaLinksDB; metabolite binding; score 351
30. RXRB (Retinoic acid receptor RXR-beta): listed by MetaLinksDB; metabolite binding; score 351
31. RXRG (Retinoic acid receptor RXR-gamma): listed by MetaLinksDB; metabolite binding; score 351
32. THRA (Thyroid hormone receptor alpha): listed by MetaLinksDB; metabolite binding; score 351
33. THRB (Thyroid hormone receptor beta): listed by MetaLinksDB; metabolite binding; score 351
34. VDR (Vitamin D3 receptor): listed by MetaLinksDB; metabolite binding; score 351

Ligand: Ethynodiol Diacetate